Curated chemical-gene interactions, Comparative Toxicogenomics Database
Organism: Homo sapiens

The compound results in increased expression of mRNA:
- XBP1 (PMID 21525939)

Interactions in context:
- Gemcitabine promotes the reaction [the compound results in increased expression of XBP1 mRNA] (PMID 21525939)

Effects on cell and tissue processes:
- 3-methyladenine inhibits the reaction [[Gemcitabine co-treated with the compound] results in increased autophagy], in Pancreas, Cell Line, Tumor (PMID 21525939)
- Acetylcysteine inhibits the reaction [[Gemcitabine co-treated with the compound] results in increased autophagy], in Pancreas, Cell Line, Tumor (PMID 21525939)
- chloroquine diphosphate inhibits the reaction [[Gemcitabine co-treated with the compound] results in increased autophagy], in Pancreas, Cell Line, Tumor (PMID 21525939)
- [Gemcitabine co-treated with the compound] results in increased autophagy, in Pancreas, Cell Line, Tumor (PMID 21525939)
- [Gemcitabine co-treated with the compound] results in decreased cell population proliferation, in Pancreas, Cell Line, Tumor (PMID 21525939)

Compound: arachidonylcyclopropylamide (MeSH C119324)
